6 reactions in ModelSEED biochemistry, ordered through shared intermediates.

1. linoleate:oxygen 9-oxidoreductase (rxn04863): O2 + Linoleate => 9(S)-HPOD. EC 1.13.11.58
2. RXN-8502.c (rxn24963): 9(S)-HPOD => 9-Oxononanoic acid + (3Z)-nonenal
3. R07864 (rxn07654): O2 + Linolenate => 9(S)-HPOT. EC 1.13.11.-, 1.13.11.12, 1.13.11.58
4. R07868 (rxn07658): 9(S)-HPOT => 9-Oxononanoic acid + 3,6-Nonadienal
5. unnamed reaction (rxn43250): 9(S)-HPOD => 9-Oxononanoic acid + (E)-2-nonen-1-al
6. unnamed reaction (rxn48187): 9(S)-HPOT => Nona-2,6-dienal + 9-Oxononanoic acid

The MetaCyc pathway above is 9-lipoxygenase and 9-hydroperoxide lyase pathway.
Classes: Fatty Acid Derivative Biosynthesis; Secondary Metabolite Biosynthesis
Contained in: superpathway of lipoxygenase